Pathway figure: Notch pathway
Paper: Addressing cancer signal transduction pathways with antisense and siRNA oligonucleotides. Rudolph L Juliano. NAR Cancer. 2020 Sep;2(3):zcaa025. PMC7520847, Figure 3
Text mining of the figure suggests these Mus musculus genes: Csl, Csi, Cs, Notch4, Notch2, Notch1, Notch3

Caption: The Notch pathway. Notch signaling involves cell-to-cell communication. Notch ligands on an adjacent cell interact with Notch causing it to be cleaved by two proteases. This releases the Notch intracellular domain that then migrates to the nucleus to interact with transcription factors. Abbreviations: Notch ligands, transmembrane proteins of the Delta or Jagged type; ADAM, a disintegrin and metalloproteinase, an extracellular protease; γ-secretase, a membrane-associated protease complex; NICD, Notch intracellular domain; Csl, CBF1, Suppressor of Hairless, Lag-1, a transcription factor.
